GDF6 (Homo sapiens): relations recorded in Comparative Toxicogenomics Database
Gene-to-gene relations here were derived automatically, often by joining two papers through a shared chemical. They need not mean that one gene acts on the other.

GDF6 has its expression controlled by TGFB1 [PMID 30165855].
GDF6 is affected by 17beta-estradiol [PMID 30165855]; 2,3,7,8-tetrachlorodibenzodioxine [PMID 22298810]; 3-Nitrobenzanthrone [PMID 34036453]; Arsenic [PMID 24525453]; CGP 52608 [PMID 28238834]; Nor-9-carboxy-delta9-THC [PMID 30521419]; acrolein [PMID 32699268]; alpha-pinene [PMID 32699268]; aristolochic acid A [PMID 33212167]; arsenite(3-) [PMID 23974009]; atrazine [PMID 22378314]; benzo[a]pyrene [PMID 27901495]; bis(2-ethylhexyl) phthalate [PMID 31163220]; butanal [PMID 26079696]; cisplatin [PMID 27392435]; crotonaldehyde [PMID 20471460]; dioxygen [PMID 26516004]; doxorubicin [PMID 30031762]; ethylparaben [PMID 37690743]; indometacin [PMID 24737281]; ozone [PMID 32699268]; potassium chromate [PMID 22714537]; sodium arsenite [PMID 28595984, 34032870]; triclosan [PMID 30510588]; tunicamycin [PMID 22378314].
GDF6 is affected by valproic acid [PMID 29154799]; volatile organic compound [PMID 32699268].
GDF6 is in a complex with RORA.